1-PHOSPHATIDYL-1D-MYO-INOSITOL-5-PHOSPHA (cpd21784) in ModelSEED biochemistry

formula C11H15O16P2R2, charge -3; SMILES *C(=O)OC[C@H](COP(=O)([O-])O[C@H]1[C@H](O)[C@@H](OP(=O)([O-])[O-])[C@H](O)[C@@H](O)[C@H]1O)OC(*)=O

Synonyms: PI(5)P; PtdIns5P; a 1-phosphatidyl-1D-myo-inositol 5-phosphate

MetaCyc 1-PHOSPHATIDYL-1D-MYO-INOSITOL-5-PHOSPHA

Formed in:
- H2O + 1-PHOSPHATIDYL-1D-MYO-INOSITOL-35-BISPH <=> Phosphate + 1-PHOSPHATIDYL-1D-MYO-INOSITOL-5-PHOSPHA (rxn21260, EC 3.1.3.-, 3.1.3.95)
- H2O + PHOSPHATIDYL-MYO-INOSITOL-45-BISPHOSPHA <=> Phosphate + 1-PHOSPHATIDYL-1D-MYO-INOSITOL-5-PHOSPHA (rxn25833, EC 3.1.3.78)
Consumed in:
- ATP + 1-PHOSPHATIDYL-1D-MYO-INOSITOL-5-PHOSPHA <=> ADP + H+ + PHOSPHATIDYL-MYO-INOSITOL-45-BISPHOSPHA (rxn17666, EC 2.7.1.149)
- H2O + 1-PHOSPHATIDYL-1D-MYO-INOSITOL-5-PHOSPHA <=> Phosphate + L-1-phosphatidyl-inositols (rxn21265, EC 3.1.3.-)